DHFRP1 (Homo sapiens): relations recorded in Comparative Toxicogenomics Database
This database curates links between chemicals and genes. Its gene-to-gene pairs are inferred by rule, often only because both genes are linked to the same chemical, so the cited papers may not show a direct effect.

DHFRP1 is affected by CGP 52608 [PMID 28238834]; methylparaben [PMID 31745603]; sodium arsenite [PMID 34032870].
DHFRP1 is in a complex with RORA.